Curated chemical-gene interactions, Comparative Toxicogenomics Database
Organism: Rattus norvegicus

Interactions in context:
- the compound inhibits the reaction [Paraquat results in increased expression of EDN1 mRNA] (PMID 17235729)
- the compound inhibits the reaction [Paraquat results in increased expression of EDN1 protein] (PMID 17235729)

Compound: green tea extract AR25 (MeSH C465546)
